MNXR130857: trypsin

Reaction: benzylthiol + Benzyloxycarbonyl-Arg = Benzyloxycarbonyl-Arg-thiobenzyl ester + H2O
Not balanced or not checked.
Compounds:
- benzylthiol (MNXM129260; chebi:137674), C7H8S, charge 0, SMILES SCC1=CC=CC=C1
- Benzyloxycarbonyl-Arg (MNXM167184; sabiorkM:27100)
- Benzyloxycarbonyl-Arg-thiobenzyl ester (MNXM167185; sabiorkM:27101)
- H2O (WATER; mnx:WATER), H2O, charge 0, SMILES [H]O[H]
EC numbers: 3.4.21.4 (trypsin)

The same reaction in each source database:
- SABIO-RK 11856: H2O + Benzyloxycarbonyl-Arg-thiobenzyl ester = Benzylthiol + Benzyloxycarbonyl-Arg
